# NarP regulon

Organism: Moritella sp. PE36
Source: RegPrecise 3
Regulator type: Transcription factor
Regulation mode: activator (repressor)
Size: 35 genes in 12 operons
Method: comparative genomics reconstruction; positions are relative to the first gene's start codon

Regulated operons:
- nrfA. Sites: TACTTATTTGGGGATA at -259 (score 4.6); TATTTATATATAGGTA at -171 (score 4.1). Genes: nrfA (PE36_10173): Nitrite reductase, cytochrome c(552).
- nrfB-nrfC-nrfD. Site: TAACTCGTTGTAGGTA at -258 (score 4.3). Genes: nrfB (PE36_10178): Cytochrome c-type protein NrfB precursor; nrfC (PE36_10183): Nitrite reductase, Fe-S center subunit; nrfD (PE36_10188): Nitrite reductase, NrfD component.
- ompW. Site: TACTCATTAGTGAGTA at 6 (score 4.4). Genes: ompW (PE36_21995): Outer membrane protein W precursor.
- nirB-nirD-nirC. Site: TATCTCTTAAGTAATA at -54 (score 4.5). Genes: nirB (PE36_10598): Nitrite reductase large subunit (EC 1.7.1.4); nirD (PE36_10603): Nitrite reductase small subunit (EC 1.7.1.4); nirC (PE36_10608): Nitrite transporter, FNT family.
- PE36_12567-narQ-narP. Site: TAATCATTTCTGATTA at -118 (score 3.4). Genes: PE36_12567: hypothetical protein; narQ (PE36_12572): Nitrate/nitrite sensor protein (EC 2.7.3.-); narP (PE36_12577): Nitrate/nitrite response regulator protein.
- frdA-frdB-frdC-frdD. Site: TACCTCTTAGTGGTTA at -50 (score 4.8). Genes: frdA (PE36_18239): Fumarate reductase subunit A (EC 1.3.5.4); frdB (PE36_18234): Fumarate reductase subunit B (EC 1.3.5.4); frdC (PE36_18229): Fumarate reductase subunit C (EC 1.3.5.4); frdD (PE36_18224): Fumarate reductase subunit D (EC 1.3.5.4).
- adhB. Site: TACCTCAAAGTGGTTA at -123 (score 4.1). Genes: adhB (PE36_21504): Alcohol dehydrogenase, iron-containing (EC 1.1.1.1).
- dcuC. Site: CTCCCCTTTTTGGGTA at -101 (score 3.7). Genes: dcuC (PE36_10848): C4-dicarboxylate transporter.
- nqrA-nqrB-nqrC-nqrD-nqrE-nqrF. Site: TACTCATTTTTAGGTA at -83 (score 4.4). Genes: nqrA (PE36_22040): Na(+)-translocating NADH-quinone reductase, subunit A (EC 1.6.5.-); nqrB (PE36_22035): Na(+)-translocating NADH-quinone reductase, subunit B (EC 1.6.5.-); nqrC (PE36_22030): Na(+)-translocating NADH-quinone reductase, subunit C (EC 1.6.5.-); nqrD (PE36_22025): Na(+)-translocating NADH-quinone reductase, subunit D (EC 1.6.5.-); nqrE (PE36_22020): Na(+)-translocating NADH-quinone reductase, subunit E (EC 1.6.5.-); nqrF (PE36_22015): Na(+)-translocating NADH-quinone reductase, subunit F (EC 1.6.5.-).
- pdhR-aceE-aceF-lpdA. Site: TATCACTTTGGAGGTA at -185 (score 4.7). Genes: pdhR (PE36_00409): Pyruvate utilization transcriptional regulator PdhR, GntR family; aceE (PE36_00414): Pyruvate dehydrogenase E1 component (EC 1.2.4.1); aceF (PE36_00419): Dihydrolipoamide acetyltransferase component of pyruvate dehydrogenase complex (EC 2.3.1.12); lpdA (PE36_00424): Dihydrolipoamide dehydrogenase of pyruvate dehydrogenase complex (EC 1.8.1.4).
- napA-napB-napC. Sites: TACCTTGTTGGTGGTA at -162 (score 4); TATCACATAAGTGGTA at -148 (score 4.3). Genes: napA (PE36_12527): Periplasmic nitrate reductase precursor (EC 1.7.99.4); napB (PE36_12522): Nitrate reductase cytochrome c550-type subunit; napC (PE36_12517): Cytochrome c-type protein NapC.
- napF-napD-napA-napB-napC. Site: TACCCATTAGTGAGTA at -122 (score 4.7). Genes: napF (PE36_12557): Periplasmic nitrate reductase, ferredoxin-type protein NapF; napD (PE36_12552): Periplasmic nitrate reductase component NapD; napA (PE36_12547): Periplasmic nitrate reductase precursor (EC 1.7.99.4); napB (PE36_12542): Nitrate reductase cytochrome c550-type subunit; napC (PE36_12537): Cytochrome c-type protein NapC.

Biological process: Nitrate and nitrite respiration
Effector: Nitrite; Nitrate
Regulator family: LuxR
Regulator locus tag: PE36_12577
Regulog: NarP - Psychromonadaceae/Aeromonadales
